Text mining of the figure suggests these Homo sapiens genes: LOXL2, TLR4, STAT3, IL16, CD36, PPARA, FAS, SIRT1, ATF6, CIDEC, PLIN1

Caption: Schematic illustration of mechanism of RES on improving NAFLD. RES promoted autophagy to reduce the accumulation of lipid droplets and inhibited β-oxidation of fatty acids by activating the AMPK signaling pathway. RES alleviated the symptom caused by inflammation, liver fibrosis, and oxidative stress and improved the expression of LXR and FXR genes.
Paper: A Candidate Drug for Nonalcoholic Fatty Liver Disease: A Review of Pharmacological Activities of Polygoni Multiflori Radix. Mengting Zhou, et al. Biomed Res Int. 2020;2020:5462063. PMC7193283, F5
Pathway figure: Mechanism of RES on improving NAFLD
